Automatic matches of the figure's words to Homo sapiens gene names (unchecked): STX18, BNIP1, USE1, SEC22B, STX17, VPS33A, ATG14, PLEKHM1, STX5, BET1, STX7, STX8, VAMP8, VAMP7, STX6, VAMP4, EEA1, STX16, VPS45, VAMP2, VAMP3, STX3, SYT2

Caption: Intracellular vesicle trafficking pathways. a The SNAREs, SM proteins, tethering proteins and other fusogenic proteins in intracellular vesicle trafficking pathways. In mammalian cells, intracellular vesicle trafficking includes the ER-to-Golgi transport, the retrograde Golgi-to-ER transport, the TGN transport, the endocytic pathway, the membrane trafficking in autophagy and others. Different SNAREs and fusogenic proteins are assigned to different vesicle trafficking pathways. (Red, Qa-SNARE family; Light green, Qbc-SNARE family; Blue, R-SNARE family; Brown, SM protein; Pink, Tethering protein; Yellow, other fusogenic protein). Vps45, Vacuolar protein sorting 45 homolog; GARP, Golgi-associated retrograde protein. b The working model of vesicle transport and tethering. Rab GTPases mediates vesicle transport along the cytoskeleton tracks (actin filaments or microtubules) by indirectly binding via motor adaptors or directly binding to motor proteins. After cargo containing vesicles being loaded, motor proteins drive vesicles moving along cytoskeleton tracks to the destination by hydrolysis of ATP. Afterwards, GTP-bound Rab recruits tethering proteins to dock vesicles with the acceptor membrane. The copyright permission of panels a and b are from [, ]
Paper: Vesicle trafficking and vesicle fusion: mechanisms, biological functions, and their implications for potential disease therapy. Lele Cui, et al. Mol Biomed. 2022 Dec;3:29. PMC9492833, F2
Pathway figure: Vesicle trafficking and vesicle fusion: mechanisms, biological functions, and their implications for potential disease therapy
